MNXR113708: reaction in the MetaNetX namespace

Reaction: 14,15-epoxyemindole-SB = paspaline
Mass and charge balanced.

The same reaction in each source database:
- KEGG R10353: 14,15-Epoxyemindole SB <=> Paspaline
- MetaCyc RXN-15498: 14,15-epoxyemindole-SB => paspaline
- ModelSEED rxn40176: 14,15-Epoxyemindole SB = Paspaline
